NEDD9: innate immunity interactions
Curated in InnateDB. Organism: Homo sapiens.

APP interacts with NEDD9 (physical association). protein array, PMID 21832049
NEDD9 physically interacts with TRIP6 (physical interaction). two hybrid, PMID 16624523; two hybrid, PMID 11782456